Pathway figure: Variation of Triterpenic Acids in 12 Wild Syzygium formosum and Anti-Inflammation Activity on Human Keratinocyte HaCaT
Paper: Variation of Triterpenic Acids in 12 Wild Syzygium formosum and Anti-Inflammation Activity on Human Keratinocyte HaCaT. Hyun-ah Park, et al. Plants (Basel). 2021 Nov;10(11):2428. PMC8622825, F2

Caption: Metabolic pathways of triterpenic acids in Syzigium formosum. Metabolites which were detected in this study were included. The major metabolic pathway that has α-amyrin as a precursor is boxed in green.
